a [protein]-N6-[1,1-(5-adenosylyl-alpha-D-ribose-1,2-di-O-yl)ethyl]-L-lysine (cpd33942) in ModelSEED biochemistry

formula C23H34N7O15P2R2, charge -1; SMILES *[NH2+][C@@H](CCCCNC1(C)O[C@H]2O[C@H](COP(=O)([O-])OP(=O)([O-])OC[C@H]3O[C@@H](n4cnc5c(N)ncnc54)[C@H](O)[C@@H]3O)[C@@H](O)[C@H]2O1)C(*)=O

MetaCyc CPD-21533

Formed in:
- NAD + Tubulin-acetyl-L-lysine <=> Nicotinamide + a [protein]-N6-[1,1-(5-adenosylyl-alpha-D-ribose-1,2-di-O-yl)ethyl]-L-lysine (rxn43425)
Consumed in:
- H2O + a [protein]-N6-[1,1-(5-adenosylyl-alpha-D-ribose-1,2-di-O-yl)ethyl]-L-lysine <=> Protein-L-lysine + O-Acetyl-ADP-ribose (rxn47774)